Ortholog: microcin C transport system ATP-binding protein
KEGG ortholog K13896
Symbol: yejF

[Pathways]
ABC transporters (map02010)

[Functional classification]
KEGG Orthology (KO) > Brite Hierarchies > Protein families: signaling and cellular processes > Transporters
Transporters > ABC transporters, prokaryotic type > Peptide and nickel transporters > Microcin C transporter

[Genes in model organisms]
Escherichia coli K-12 MG1655: yejF
Pseudomonas aeruginosa PAO1: PA1807, PA2061

[Cross-references]
COG: COG4172
TC: 3.A.1.5.21 3.A.1.5.24

[References]
Novikova M et al. The Escherichia coli Yej transporter is required for the uptake of translation inhibitor microcin C. J Bacteriol 189:8361-5 (2007) doi:10.1128/JB.01028-07
